MNXR182591: lactate oxidation

Reaction: ubiquinol-10 + pyruvate = ubiquinone-10 + (S)-lactate
Mass and charge balanced.
Compounds:
- ubiquinol-10 (MNXM1108515; chebi:64183), C59H92O4, charge 0, SMILES COC1=C(O)C(C)=C(C/C=C(\C)CC/C=C(\C)CC/C=C(\C)CC/C=C(\C)CC/C=C(\C)CC/C=C(\C)CC/C=C(\C)CC/C=C(\C)CC/C=C(\C)CCC=C(C)C)C(O)=C1OC
- pyruvate (MNXM23; chebi:15361), C3H3O3, charge -1, SMILES CC(=O)C(=O)[O-]
- ubiquinone-10 (MNXM1364539; chebi:46245), C59H90O4, charge 0, SMILES COC1=C(OC)C(=O)C(C/C=C(\C)CC/C=C(\C)CC/C=C(\C)CC/C=C(\C)CC/C=C(\C)CC/C=C(\C)CC/C=C(\C)CC/C=C(\C)CC/C=C(\C)CCC=C(C)C)=C(C)C1=O
- (S)-lactate (MNXM1371363; chebi:16651), C3H5O3, charge -1, SMILES C[C@H](O)C(=O)[O-]

The same reaction in each source database:
- ModelSEED rxn38894 (lactate oxidation; L-LACTDEHYDROGFMN-RXN.c.chlamyexp.CPD-9958_UBIQUINONE-10): L-Lactate + Ubidecarenone = Pyruvate + ubiquinol(10)
